Ligand: AP18
Type: synthetic organic

Targets:
- TRPA1 [TRPA1] (channel blocker, inhibition, non-selective; pIC50 5.5; human; PMID 18086313)
- TRPA1 [Trpa1] (gating inhibitor, inhibition; pIC50 5.3; mouse; PMID 18086313)
- TRPA1 [TRPA1] (gating inhibitor, inhibition; pIC50 5.5; human; PMID 18086313)